Ortholog: bile acid-CoA:amino acid N-acyltransferase
KEGG ortholog K00659
Symbol: BAAT
EC: 2.3.1.65, 3.1.2.27, 3.1.2.2

[Reactions catalysed]
  Choloyl-CoA + Glycine <=> CoA + Glycocholate (R03718)
  Choloyl-CoA + Taurine <=> CoA + Taurocholate (R03720)
  Chenodeoxycholate + CoA <=> Chenodeoxycholoyl-CoA + H2O (R03974)
  Choloyl-CoA + H2O <=> Cholic acid + CoA (R07296)
  Chenodeoxycholoyl-CoA + Glycine <=> Glycochenodeoxycholate + CoA (R08744)
  Chenodeoxycholoyl-CoA + Taurine <=> Taurochenodeoxycholate + CoA (R08745)

[Pathways]
  Primary bile acid biosynthesis (map00120)
  Taurine and hypotaurine metabolism (map00430)
  Biosynthesis of unsaturated fatty acids (map01040)
  Metabolic pathways (map01100)
  Peroxisome (map04146)
  Bile secretion (map04976)

[Modules]
  Bile acid biosynthesis, cholesterol => cholate/chenodeoxycholate (M00104)
  Conjugated bile acid biosynthesis, cholate => taurocholate/glycocholate (M00106)

[Diseases]
  Familial hypercholanemia (H01935)

[Functional classification]
  Enzymes > 2. Transferases > 2.3  Acyltransferases > 2.3.1  Transferring groups other than aminoacyl groups > 2.3.1.65  bile acid-CoA:amino acid N-acyltransferase
  Enzymes > 3. Hydrolases > 3.1  Acting on ester bonds > 3.1.2  Thioester hydrolases > 3.1.2.2  palmitoyl-CoA hydrolase
  Enzymes > 3. Hydrolases > 3.1  Acting on ester bonds > 3.1.2  Thioester hydrolases > 3.1.2.27  choloyl-CoA hydrolase

[Genes in model organisms]
  Homo sapiens (human): BAAT
  Mus musculus (house mouse): Baat, Acnat2, Acnat1
  Rattus norvegicus (rat): Baat, Acnat2, Acnat1

[Cross-references]
  GO: 0047963 0033882 0052816

[References]
  Falany CN et al. Glycine and taurine conjugation of bile acids by a single enzyme. Molecular cloning and expression of human liver bile acid CoA:amino acid N-acyltransferase. J Biol Chem 269:19375-9 (1994) PMID:8034703
  Russell DW. The enzymes, regulation, and genetics of bile acid synthesis. Annu Rev Biochem 72:137-74 (2003) doi:10.1146/annurev.biochem.72.121801.161712
